Bromadiolone: biotransformation pathway (enviPath, EAWAG-SOIL)

The studies show that bromadiolone is relatively quickly degraded in soil under aerobic conditions in laboratory with calculated DT50 values between 2 and 28 days (at 20°C). Normalised to soil moisture at field capacity the mean DT50 was 7 days for bromadiolone. The degradation follows a biphasic pattern with decreasing degradation rate with time. DT90 was estimated to be between 14 and 585 days (at 20°C) with a mean value of 201 days. Degradation of bromadiolone led to the formation of five major metabolites, which were present in significant quantities (exceeding 10 % of AR). One of the metabolites was identified as bromadiolone ketone with an estimated half-life between 86 and 252 days at 20°C. The four remaining metabolites (Unk 1, Unk 3, M4 and M5) were not identified but their half-lives were estimated. DT50 varied between 46 and 206 days at 20°C. For one of the metabolites (Unk 3) it was not possible to calculate a DT50 since a decline profile was not established during the study. At least six other minor metabolites were formed at levels not exceeding 10 % of AR. The degradation rate of metabolites was in general investigated in only one study (for the ketone metabolite two degradation rates were available). No degradation rate for the metabolite M3 was calculated even though it was observed in >10 % of AR at two sampling dates. The data indicated that the ketone metabolite, the unknown 1 and unknown 3 may have degradation times exceeding the degradation trigger in Annex VI (DT50 > 3 months or DT90>1 year). However, due to the limited environmental exposure and hence limited accumulation of these metabolites it is proposed that this is acceptable and no further data required. This may however need to be discussed at experts meetings.The amount of carbon dioxide that was formed steadily increased to between 2 and 23 % of AR in the test soils after ca 100 days. The level of soil non-extractable residues (NER) reached a level of 9 to 21 % of AR after ca 100 days. The levels where however increasing steadily during the studies and therefore it cannot be excluded that the amount of soil NER would be even higher at a later time.